L-leucine biosynthesis in Mycobacterium tuberculosis (strain CDC 1551 / Oshkosh)

Class: Amino-acid biosynthesis

Sub-pathway: L-leucine from 3-methyl-2-oxobutanoate
Step 1 of 4: 2-isopropylmalate synthase, gene leuA (MT3813), UniProt P9WQB2, EC 2.3.3.13
  3-methyl-2-oxobutanoate + acetyl-CoA + H2O = (2S)-2-isopropylmalate + CoA + H(+) [RHEA:21524]
  Cofactors: Mg(2+)
  Location: Cytoplasm
  Evidence for the pathway: by sequence model
Step 2 of 4: 3-isopropylmalate dehydratase large subunit, gene leuC (MT3066), UniProt P9WQF4, EC 4.2.1.33
  (2R,3S)-3-isopropylmalate = (2S)-2-isopropylmalate [RHEA:32287]
  Cofactors: [4Fe-4S] cluster
  Function: Catalyzes the isomerization between 2-isopropylmalate and 3-isopropylmalate, via the formation of 2-isopropylmaleate.
  Evidence for the pathway: by sequence model
Step 2 of 4: 3-isopropylmalate dehydratase small subunit, gene leuD (MT3065), UniProt P9WK94, EC 4.2.1.33
  (2R,3S)-3-isopropylmalate = (2S)-2-isopropylmalate [RHEA:32287]
Step 3 of 4: 3-isopropylmalate dehydrogenase, gene leuB (MT3073), UniProt P9WKK8, EC 1.1.1.85
  (2R,3S)-3-isopropylmalate + NAD(+) = 4-methyl-2-oxopentanoate + CO2 + NADH [RHEA:32271]
  Cofactors: Mg(2+), Mn(2+)
  Location: Cytoplasm
Step 4 of 4: Branched-chain-amino-acid aminotransferase, gene ilvE (MT2266), UniProt P9WQ74, EC 2.6.1.42
  L-leucine + 2-oxoglutarate = 4-methyl-2-oxopentanoate + L-glutamate [RHEA:18321]
  L-isoleucine + 2-oxoglutarate = (S)-3-methyl-2-oxopentanoate + L-glutamate [RHEA:24801]
  L-valine + 2-oxoglutarate = 3-methyl-2-oxobutanoate + L-glutamate [RHEA:24813]
  Cofactors: pyridoxal 5'-phosphate
  Function: Catalyzes the reversible transfers of an amino group from glutamate to the alpha-ketoacid of the respective amino acid in the final step in the biosynthesis of branchedchain amino acids.
